ansacarbamitocin A biosynthetic gene cluster from Amycolatopsis alba DSM 44262 (MIBiG BGC0002011)

Organism: Amycolatopsis alba DSM 44262 (NCBI taxon 1125972)
Biosynthetic class: PKS
Locus: NZ_KB913032.1, positions 8464165-8572952
Annotation: completeness unknown, quality questionable.

Compounds
- ansacarbamitocin A: C38H51ClN4O16, 854.2989 Da; SMILES C[C@@H]1[C@@H]2C[C@]([C@@H](/C=C/C=C(/CC3=CC(=C(C(=C3)O)Cl)N(C(=O)C[C@@H]([C@]4([C@H]1O4)C)OC(=O)NC)[C@@H]5[C@H]([C@@H]([C@H]([C@@H](O5)COC(=O)C)OC(=O)N)OC)O)\C)OC)(NC(=O)O2)O; bioactivity: Cytotoxicity, Antiproliferative; structure evidence: NMR [doi:10.1021/acs.orglett.9b01891]; NMR [doi:10.1021/np070275t]; database ids npatlas:NPA006198, pubchem:101443096, chebi:203266

Genes, in cluster order
- AMYAL_RS0139360 (WP_020636799.1): flavin monoamine oxidase family protein. predicted role: biosynthetic, additional; domains DAO
- AMYAL_RS0139365 (WP_020636800.1): DUF418 domain-containing protein
- AMYAL_RS0139370 (WP_084702268.1): response regulator transcription factor. predicted role: regulatory
- AMYAL_RS0139375 (WP_020636802.1): lamin tail domain-containing protein
- AMYAL_RS0139380 (WP_020636803.1): helix-turn-helix transcriptional regulator
- AMYAL_RS0139385 (WP_020636804.1): lamin tail domain-containing protein
- AMYAL_RS0139390 (WP_143267639.1): S8 family serine peptidase. predicted role: biosynthetic, additional; domains Peptidase_S8
- AMYAL_RS0139395 (WP_020636806.1): helix-turn-helix domain-containing protein
- eno (AMYAL_RS0139400, WP_020636807.1): phosphopyruvate hydratase. EC 4.2.1.11
- AMYAL_RS0139405 (WP_020636808.1): cytochrome P450. predicted role: biosynthetic, additional; domains p450
- AMYAL_RS0139410 (WP_020636809.1): GNAT family N-acetyltransferase
- AMYAL_RS47345 (WP_020636810.1): hypothetical protein
- AMYAL_RS0139420 (WP_020636811.1): endonuclease
- AMYAL_RS0139425 (WP_020636812.1): hypothetical protein
- AMYAL_RS47350 (WP_167336195.1): FkbM family methyltransferase
- AMYAL_RS47355 (WP_020636814.1): ROK family protein. predicted role: other
- AMYAL_RS0139440 (WP_020636815.1): hypothetical protein
- AMYAL_RS0139445 (WP_039796080.1): DUF5132 domain-containing protein
- AscB (AMYAL_RS47360, WP_051137606.1): type I polyketide synthase. predicted role: biosynthetic; domain order PKS_KS(Modular-KS) - PKS_AT - PKS_DH - PKS_KR - ACP - PKS_KS(Modular-KS) - PKS_AT - PKS_PP - PKS_Docking_Cterm
- AscD (AMYAL_RS49685, WP_051137607.1): type I polyketide synthase. predicted role: biosynthetic; domain order PKS_Docking_Nterm - PKS_KS(Modular-KS) - PKS_AT - PKS_DH - PKS_KR - PKS_PP - PKS_KS(Modular-KS) - PKS_AT - PKS_DH - PKS_KR - ACP
- AscC (AMYAL_RS0139460, WP_020636817.1): type I polyketide synthase. predicted role: biosynthetic; domain order PKS_Docking_Nterm - PKS_KS(Modular-KS) - PKS_AT - PKS_KR - ACP - PKS_Docking_Cterm
- AMYAL_RS0139465 (WP_020636818.1): helix-turn-helix transcriptional regulator. predicted role: regulatory
- AMYAL_RS0139470 (WP_020636819.1): ABC transporter substrate-binding protein. predicted role: transport
- AMYAL_RS0139475 (WP_020636820.1): ABC transporter permease. predicted role: transport
- AMYAL_RS0139480 (WP_020636821.1): dipeptide/oligopeptide/nickel ABC transporter permease/ATP-binding protein. predicted role: transport
- AMYAL_RS0139485: ATP-binding cassette domain-containing protein. predicted role: transport
- AMYAL_RS47370 (WP_020636823.1): hypothetical protein
- AMYAL_RS0139495 (WP_026467817.1): carbamoyltransferase C-terminal domain-containing protein. predicted role: biosynthetic, additional; domains Carbam_trans_N
- AMYAL_RS0139500 (WP_020636825.1): carbamoyltransferase C-terminal domain-containing protein. predicted role: biosynthetic, additional; domains Carbam_trans_N
- AMYAL_RS0139505 (WP_143267813.1): glycosyltransferase. predicted role: biosynthetic, additional; domains MGT
- AMYAL_RS48135 (WP_167336196.1): BTAD domain-containing putative transcriptional regulator. predicted role: regulatory
- AMYAL_RS0139515 (WP_245193312.1): ABC transporter ATP-binding protein. predicted role: transport
- AMYAL_RS47380 (WP_020636829.1): DUF5132 domain-containing protein
- AMYAL_RS0139525 (WP_020636830.1): class I SAM-dependent methyltransferase. predicted role: biosynthetic, additional; domains Methyltransf_3, PCMT; EC 2.1.1.-
- AMYAL_RS0139530 (WP_020636831.1): HAD-IIIC family phosphatase. predicted role: biosynthetic, additional
- AMYAL_RS0139535 (WP_020636832.1): acyl-CoA dehydrogenase family protein. predicted role: biosynthetic, additional; domains Acyl-CoA_dh_N, Acyl-CoA_dh_M, Acyl-CoA_dh_1
- AMYAL_RS0139540 (WP_020636833.1): acyl carrier protein. predicted role: biosynthetic, additional; domain order PP-binding
- AMYAL_RS0139545 (WP_026467820.1): 3-hydroxyacyl-CoA dehydrogenase family protein. predicted role: biosynthetic, additional
- AMYAL_RS0139550 (WP_020636835.1): NAD(P)/FAD-dependent oxidoreductase. predicted role: biosynthetic, additional; domains DAO, Trp_halogenase; EC 1.-.-.-
- AMYAL_RS0139555 (WP_020636836.1): FAD-dependent monooxygenase. predicted role: biosynthetic, additional
- AMYAL_RS0139560 (WP_020636837.1): YciI family protein
- AMYAL_RS48140 (WP_020636838.1): methyltransferase
- AMYAL_RS0139570 (WP_020636839.1): type II 3-dehydroquinate dehydratase. EC 4.2.1.10
- AMYAL_RS0139575 (WP_245193314.1): DegT/DnrJ/EryC1/StrS family aminotransferase. predicted role: biosynthetic, additional; domain order Aminotran_1_2
- AMYAL_RS0139580 (WP_020636841.1): Gfo/Idh/MocA family oxidoreductase. predicted role: biosynthetic, additional
- AMYAL_RS0139585 (WP_020636842.1): HAD-IA family hydrolase. predicted role: biosynthetic, additional
- AMYAL_RS0139590 (WP_143267812.1): hypothetical protein
- AMYAL_RS0139595 (WP_020636844.1): 3-dehydroquinate synthase family protein. predicted role: biosynthetic, additional; domains Fe-ADH, DHQ_synthase; EC 4.2.3.-
- AscA (AMYAL_RS50235, WP_157358234.1): type I polyketide synthase. predicted role: biosynthetic; domain order CAL_domain - PKS_PP - PKS_KS(Modular-KS) - PKS_AT - PKS_DH - PKS_ER - PKS_KR - ACP - PKS_KS(Modular-KS) - PKS_AT - PKS_DH - PKS_KR - ACP
- AMYAL_RS0139605 (WP_020636846.1): arylamine N-acetyltransferase
- AMYAL_RS0139610 (WP_020636847.1): class I SAM-dependent methyltransferase. EC 2.1.1.-
- AMYAL_RS0139615 (WP_020636848.1): hypothetical protein
- AMYAL_RS0139620 (WP_143267886.1): alpha/beta fold hydrolase. predicted role: biosynthetic, additional; domains Peptidase_S9, Abhydrolase_6
- AMYAL_RS0139625 (WP_020636850.1): MFS transporter. predicted role: transport
- AMYAL_RS0139630 (WP_020636851.1): TetR/AcrR family transcriptional regulator. predicted role: regulatory
- AMYAL_RS0139635 (WP_020636852.1): PPOX class F420-dependent oxidoreductase
- AMYAL_RS0139640 (WP_020636853.1): DUF6348 family protein
- AMYAL_RS0139645 (WP_020636854.1): MarR family transcriptional regulator. predicted role: regulatory
- AMYAL_RS0139650 (WP_020636855.1): multidrug effflux MFS transporter. predicted role: transport
- AMYAL_RS0139655 (WP_020636856.1): TatD family hydrolase
- AMYAL_RS47395: hypothetical protein
- AMYAL_RS0139665 (WP_020636859.1): HNH endonuclease signature motif containing protein
- AMYAL_RS0139670 (WP_020636860.1): helix-turn-helix domain-containing protein
- AMYAL_RS0139675 (WP_020636861.1): cytochrome P450. predicted role: biosynthetic, additional; domains p450
- AMYAL_RS0139680 (WP_020636862.1): hypothetical protein
- AMYAL_RS0139685 (WP_020636863.1): hypothetical protein
- AMYAL_RS50915 (WP_020636864.1): isochorismatase family protein. predicted role: biosynthetic, additional; domains Abhydrolase_6, PF00561
- AMYAL_RS0139695 (WP_020636865.1): SRPBCC family protein. domain order Polyketide_cyc2
- AMYAL_RS0139700 (WP_020636866.1): (2Fe-2S)-binding protein

References: doi:10.1021/acs.orglett.9b01891, doi:10.1021/np070275t, doi:10.1021/acs.jnatprod.6c00002